Reaction: butanal + FMN + sulfite + H2O = FMNH2 + H(+) + butane-1-sulfonate + O2
Mass and charge balanced.
Compounds:
- butanal (MNXM1017; chebi:15743), C4H8O, charge 0, SMILES CCCC=O
- FMN (MNXM1364147; chebi:17621), C17H21N4O9P, charge 0, SMILES CC1=C(C)C=C2C(=C1)N=C1C(=O)NC(=O)N=C1N2C[C@H](O)[C@H](O)[C@H](O)COP(=O)(O)O
- sulfite (MNXM726339; chebi:17359), O3S, charge -2, SMILES O=S([O-])[O-]
- H2O (WATER; mnx:WATER), H2O, charge 0, SMILES [H]O[H]
- FMNH2 (MNXM1107623; chebi:57618), C17H21N4O9P, charge -2, SMILES CC1=C(C)C=C2C(=C1)NC1=C(NC(=O)NC1=O)N2C[C@H](O)[C@H](O)[C@H](O)COP(=O)([O-])[O-]
- H(+) (MNXM1; mnx:PROTON), H, charge 1, SMILES [H+]
- butane-1-sulfonate (MNXM730561; chebi:61911), C4H9O3S, charge -1, SMILES CCCCS(=O)(=O)[O-]
- O2 (MNXM735438; chebi:15379), O2, charge 0, SMILES O=O

The same reaction in each source database:
- BiGG: Butanal C4H8O + FMN C17H19N4O9P + H+ + H2O H2O + Sulfite = Butanesulfonate + Reduced FMN + O2 O2
- ModelSEED: O2 + FMNH2 + butanesulfonate = H2O + FMN + Sulfite + Butanal
- VMH: O2 + Reduced FMN + butanesulfonate => h + Water + FMN + Sulfite + Butanal

Names: FMNH2-dependent monooxygenase (butanesulfonate); FDMO2; FMN-dependent monooxygenase (butanesulfonate); alkanesulfonate monooxygenase
EC numbers: 1.14.14.5 (alkanesulfonate monooxygenase)
Source identifiers: BiGG FDMO4, ModelSEED rxn08470, VMH FDMO4
MetaNetX MNXR198759
